Ortholog: ubiquitin-conjugating enzyme E2 G1
KEGG ortholog K10575
Symbol: UBE2G1, UBC7
EC: 2.3.2.23

## Pathways
Ubiquitin mediated proteolysis (map04120)
Protein processing in endoplasmic reticulum (map04141)
Parkinson disease (map05012)
Pathways of neurodegeneration - multiple diseases (map05022)

## Functional classification
KEGG Orthology (KO) > Brite Hierarchies > Protein families: genetic information processing > Ubiquitin system
Enzymes > 2. Transferases > 2.3  Acyltransferases > 2.3.2  Aminoacyltransferases > 2.3.2.23  E2 ubiquitin-conjugating enzyme
Ubiquitin system > Ubiquitin-conjugating enzymes (E2) > Ubiquitin-conjugating enzymes

## Genes in model organisms
Homo sapiens (human): UBE2G1
Mus musculus (house mouse): Ube2g1
Drosophila melanogaster (fruit fly): CG40045, Ubc87F
Caenorhabditis elegans (nematode): ubc-7
Arabidopsis thaliana (thale cress): UBC13, UBC14, UBC7
Rattus norvegicus (rat): Ube2g1l1, Ube2g1
Danio rerio (zebrafish): ube2g1b, ube2g1a
Schizosaccharomyces pombe (fission yeast): ubc15
Oryza sativa japonica (Japanese rice): P0408C03.9, 4339013

## Cross-references
GO: 0061631

## References
David Y et al. The E2 ubiquitin-conjugating enzymes direct polyubiquitination to preferred lysines. J Biol Chem 285:8595-604 (2010) doi:10.1074/jbc.M109.089003
Watanabe TK et al. Molecular cloning of UBE2G, encoding a human skeletal muscle-specific ubiquitin-conjugating enzyme homologous to UBC7 of C. elegans. Cytogenet Cell Genet 74:146-8 (1996) PMID:8893823
